An enzyme

## Reaction
- prenyl diphosphate + brevianamide F = diphosphate + tryprostatin B

## Reactions in KEGG
- Dimethylallyl diphosphate + Brevianamide F <=> Diphosphate + Tryprostatin B (R10340)

## Substrates
- prenyl diphosphate; brevianamide F

## Products
- diphosphate; tryprostatin B

## Pathways
- Staurosporine biosynthesis (map00404)
- Metabolic pathways (map01100)
- Biosynthesis of secondary metabolites (map01110)

The enzyme described above: tryprostatin B synthase
EC 2.5.1.106
Class: Transferases > Transferring alkyl or aryl groups, other than methyl groups > Transferring alkyl or aryl groups, other than methyl groups (only sub-subclass identified to date)
Systematic name: prenyl-diphosphate:brevianamide-F prenyl-C-2-transferase
Also called: ftmPT1 (gene name); brevianamide F prenyltransferase (ambiguous); dimethylallyl-diphosphate:brevianamide-F dimethylallyl-C-2-transferase

## Comment
- The enzyme from the fungus Aspergillus fumigatus can also prenylate other tryptophan-containing cyclic dipeptides. Prenylation occurs mainly at C-2 [1], but also at C-3 [2]. Involved in the biosynthetic pathways of several indole alkaloids such as tryprostatins, cyclotryprostatins, spirotryprostatins, fumitremorgins and verruculogen.

## Orthologs
- tryprostatin B synthase (FTMPT1, K14132)

## History
- EC 2.5.1.106 created 2013

## References
- Grundmann A and Li SM. Overproduction, purification and characterization of FtmPT1, a brevianamide F prenyltransferase from Aspergillus fumigatus. Microbiology 151:2199-207 (2005) PMID:16000710
- Wollinsky B et al. Breaking the regioselectivity of indole prenyltransferases: identification of regular C3-prenylated hexahydropyrrolo[2,3-b]indoles as side products of the regular C2-prenyltransferase FtmPT1. Org Biomol Chem 10:9262-70 (2012) PMID:23090579
